Energy Metabolism in an organism that the file does not name
Subsystem of OptFlux repository model iAI549, a genome-scale metabolic model of an organism that the file does not name. It holds 41 reactions and 181 genes.

1. adenosylhomocysteinase (AHC), EC 3.3.1.1
   S Adenosyl L homocysteine + H2O ⇌ Adenosine + L Homocysteine  (cytosol)
   Genes: 116

2. alcohol dehydrogenase ethanol NAD (ALCD2x), EC 1.1.1.1
   Ethanol + NAD+ ⇌ Acetaldehyde + H + Nicotinamide adenine dinucleotide reduced  (cytosol)
   Genes: 27 or 15

3. alcohol dehydrogenase propanol NAD (ALCD3), EC 1.1.1.1
   NAD+ + Propanol ⇌ H + Nicotinamide adenine dinucleotide reduced + Propanal  (cytosol)
   Genes: 27 or 15

4. ATP maintenance requirment (ATPM), EC 3.6.1.15, 3.6.1.3, 3.6.1.5
   ATP + H2O → ADP + H + Phosphate  (cytosol)

5. 4 carboxymuconolactone decarboxylase (CMLDC), EC 4.1.1.44
   2 Carboxy 2 5 dihydro 5 oxofuran 2 acetate + H → 5 Oxo 4 5 dihydrofuran 2 acetate + CO2  (cytosol)
   Genes: 39

6. deoxyguanylate kinase dGMPATP (DGK1), EC 2.7.4.12, 2.7.4.13, 2.7.4.8
   ATP + dGMP ⇌ ADP + dGDP  (cytosol)
   Genes: 9

7. fructose 1 phosphate kinase (F1PK), EC 2.7.1.56
   ATP + D Fructose 1 phosphate → ADP + D Fructose 1 6 bisphosphate + H  (cytosol)
   Genes: 355

8. glycerol 3 phosphate dehydrogenase NAD (G3PD1), EC 1.1.1.94
   sn Glycerol 3 phosphate + NAD+ ⇌ Dihydroxyacetone phosphate + H + Nicotinamide adenine dinucleotide reduced  (cytosol)
   Genes: 363

9. glycerol 3 phosphate dehydrogenase NADP (G3PD2), EC 1.1.1.94
   sn Glycerol 3 phosphate + NADP+ ⇌ Dihydroxyacetone phosphate + H + Nicotinamide adenine dinucleotide phosphate reduced  (cytosol)
   Genes: 363

10. methylglyoxal synthase (MGSA), EC 4.2.3.3
   Dihydroxyacetone phosphate → Methylglyoxal + Phosphate  (cytosol)
   Genes: 30 or 397

11. guanylate kinase GMPATP (GK1), EC 2.7.4.8
   ATP + GMP ⇌ ADP + GDP  (cytosol)
   Genes: 9

12. glutamate synthase NADH2 (GLUSx), EC 1.4.1.14
   2 Oxoglutarate + L Glutamine + H + Nicotinamide adenine dinucleotide reduced → 2 L Glutamate + NAD+  (cytosol)
   Genes: 296 or 298

13. hydroxyacylglutathione hydrolase (GLYOX), EC 3.1.2.6
   H2O + R S Lactoylglutathione → Reduced glutathione + H + D Lactate  (cytosol)
   Genes: 88 or 205

14. mercury II reductase (HGR), EC 1.16.1.1
   Mercury charged 2 + Nicotinamide adenine dinucleotide phosphate reduced ⇌ H + Mercury uncharged + NADP+  (cytosol)
   Genes: 188

15. NADH dehydrogenase Menaquinone 7 no proton (NADH4), EC 1.6.5.3
   H + Menaquinone 7 + Nicotinamide adenine dinucleotide reduced → Menaquinol 7 + NAD+  (cytosol)
   Genes: (35 and 36 and 37 and 38) or (249 and 250 and 251 and 252 and 253 and 254 and 255 and 256 and 257 and 258 and 259) or 149 or (241 and 242 and 243) or 91 or (185 and 186 and 187) or (391 and 392 and 393 and 394 and 395 and 396)

16. NADH dehydrogenase ubiquinone 8 35 protons (NADH6), EC 1.6.5.3
   4.5 H [cytosol] + Nicotinamide adenine dinucleotide reduced [cytosol] + Ubiquinone 8 [cytosol] → NAD+ [cytosol] + Ubiquinol 8 [cytosol] + 3.5 H [extra_organism]
   Genes: (35 and 36 and 37 and 38) or (249 and 250 and 251 and 252 and 253 and 254 and 255 and 256 and 257 and 258 and 259) or 149 or (241 and 242 and 243) or 91 or (185 and 186 and 187) or (391 and 392 and 393 and 394 and 395 and 396)

17. NADH dehydrogenase menaquinone 8 2 protons (NADH7), EC 1.6.5.3
   3 H [cytosol] + Menaquinone 8 [cytosol] + Nicotinamide adenine dinucleotide reduced [cytosol] → Menaquinol 8 [cytosol] + NAD+ [cytosol] + 2 H [extra_organism]
   Genes: (35 and 36 and 37 and 38) or (249 and 250 and 251 and 252 and 253 and 254 and 255 and 256 and 257 and 258 and 259) or 149 or (241 and 242 and 243) or 91 or (185 and 186 and 187) or (391 and 392 and 393 and 394 and 395 and 396)

18. NADH dehydrogenase demethylmenaquinone 8 28 protons (NADH8), EC 1.6.5.3
   2 Demethylmenaquinone 8 [cytosol] + 3.8 H [cytosol] + Nicotinamide adenine dinucleotide reduced [cytosol] → 2 Demethylmenaquinol 8 [cytosol] + NAD+ [cytosol] + 2.8 H [extra_organism]
   Genes: (35 and 36 and 37 and 38) or (249 and 250 and 251 and 252 and 253 and 254 and 255 and 256 and 257 and 258 and 259) or 149 or (241 and 242 and 243) or 91 or (185 and 186 and 187) or (391 and 392 and 393 and 394 and 395 and 396)

19. Quinone oxidoreductase (NADPH12), EC 1.6.5.5
   H + Nicotinamide adenine dinucleotide phosphate reduced + Ubiquinone 8 → NADP+ + Ubiquinol 8  (cytosol)
   Genes: 37 and 187 and 243

20. nitrite reductase NADH (NTRIRx), EC 1.7.1.4
   4 H + 3 Nicotinamide adenine dinucleotide reduced + Nitrite → H2O + 3 NAD+ + Ammonium hydroxide  (cytosol)
   Genes: 296

21. nitrite reductase NADPH (NTRIRy), EC 1.7.1.4
   4 H + 3 Nicotinamide adenine dinucleotide phosphate reduced + Nitrite → H2O + 3 NADP+ + Ammonium hydroxide  (cytosol)
   Genes: 296

22. 2 Oxobutanoate formate lyase (OBTFL), EC 2.3.1, 2.3.1.54
   2 Oxobutanoate + CoA → Formate + Propanoyl CoA  (cytosol)
   Genes: 422

23. Phosphofructokinase (PFK_2), EC 2.7.1.11
   ATP + D Tagatose 6 phosphate → ADP + H + D Tagatose 1 6 biphosphate  (cytosol)
   Genes: 355

24. phosphoglucomutase (PGMT), EC 5.4.2.2
   D Glucose 1 phosphate ⇌ D Glucose 6 phosphate  (cytosol)
   Genes: 114 or 120

25. phosphomannomutase (PMANM), EC 5.4.2.8
   D Mannose 1 phosphate ⇌ D Mannose 6 phosphate  (cytosol)
   Genes: 114 or 120

26. mannose 6 phosphate isomerase (MAN6PI), EC 5.3.1.8
   D Mannose 6 phosphate ⇌ D Fructose 6 phosphate  (cytosol)
   Genes: 113

27. phosphofructokinase (PFK), EC 2.7.1.11
   ATP + D Fructose 6 phosphate → ADP + D Fructose 1 6 bisphosphate + H  (cytosol)
   Genes: 355

28. inorganic diphosphatase (PPA), EC 3.6.1.1
   H2O + Diphosphate → H + 2 Phosphate  (cytosol)
   Genes: 55

29. ribokinase (RBK), EC 2.7.1.15
   ATP + D Ribose → ADP + H + alpha D Ribose 5 phosphate  (cytosol)
   Genes: 178

30. thioredoxin reductase NADPH (TRDR), EC 1.8.1.9
   H + Nicotinamide adenine dinucleotide phosphate reduced + Oxidized thioredoxin → NADP+ + Reduced thioredoxin  (cytosol)
   Genes: 126

31. Chlorobenzene reductive dechlorination (RDR1)
   8 ferredoxin reduced 24Fe 4S [cytosol] + 4 H [cytosol] + Hexachlorobenzene [extra_organism] → 8 ferredoxin oxidized 24Fe 4S [cytosol] + 4 Chloride [extra_organism] + 1 4 Dichlorobenzene para Dichlorobenzene [extra_organism]
   Genes: (459 or 461 or 463 or 465 or 469 or 471 or 473 or 474 or 426 or 425 or 19 or 439 or 427 or 441 or 503 or 504 or 505 or 453 or 511 or 456 or 40 or 443 or 49 or 445 or 51 or 304 or 507 or 451 or 509 or 458 or 467 or 448 or 478 or 484 or 485 or 486 or 487 or 513 or 514 or 516 or 517 or 528 or 529 or 530 or 531 or 532 or 533 or 534 or 535 or 536 or 537) and (457 or 512 or 462 or 466 or 468 or 472 or 501 or 41 or 499 or 50 or 305 or 440 or 442 or 444 or 502 or 447 or 449 or 450 or 452 or 508 or 510 or 446 or 455 or 460 or 464 or 470 or 388 or 506 or 479 or 482 or 515 or 518 or 519 or 520 or 521 or 522 or 523 or 527 or 538 or 539 or 540 or 541 or 542 or 543 or 544 or 545 or 546 or 547 or 548 or 549)

32. carbon monoxide dehydrogenase (CODHr), EC 1.2.99.2
   Carbon monoxide CO + 2 ferredoxin oxidized 24Fe 4S + H2O ⇌ CO2 + 2 ferredoxin reduced 24Fe 4S + 2 H  (cytosol)
   Genes: 171 or 170 or 172 or 174

33. Chloroethene reductive dechlorination (RDR2)
   8 ferredoxin reduced 24Fe 4S [cytosol] + 4 H [cytosol] + Tetrchloroethene [extra_organism] → 8 ferredoxin oxidized 24Fe 4S [cytosol] + 4 Chloride [extra_organism] + Ethylene [extra_organism]
   Genes: (459 or 461 or 463 or 465 or 469 or 471 or 473 or 474 or 426 or 425 or 19 or 439 or 427 or 441 or 503 or 504 or 505 or 453 or 511 or 456 or 40 or 443 or 49 or 445 or 51 or 304 or 507 or 451 or 509 or 458 or 467 or 448 or 478 or 484 or 485 or 486 or 487 or 513 or 514 or 516 or 517 or 528 or 529 or 530 or 531 or 532 or 533 or 534 or 535 or 536 or 537) and (457 or 512 or 462 or 466 or 468 or 472 or 501 or 41 or 499 or 50 or 305 or 440 or 442 or 444 or 502 or 447 or 449 or 450 or 452 or 508 or 510 or 446 or 455 or 460 or 464 or 470 or 388 or 506 or 479 or 482 or 515 or 518 or 519 or 520 or 521 or 522 or 523 or 527 or 538 or 539 or 540 or 541 or 542 or 543 or 544 or 545 or 546 or 547 or 548 or 549)

34. ferredoxin NADP reductase (FNOR2), EC 1.18.1.2
   2 ferredoxin reduced 24Fe 4S + H + NADP+ ⇌ 2 ferredoxin oxidized 24Fe 4S + Nicotinamide adenine dinucleotide phosphate reduced  (cytosol)
   Genes: 11

35. Ferredoxin hydrogenase (FRHD)
   2 ferredoxin oxidized 24Fe 4S [cytosol] + H2 [extra_organism] ⇌ 2 ferredoxin reduced 24Fe 4S [cytosol] + 2 H [extra_organism]
   Genes: ((44 and 47) or 37 or 187 or 243 or 488) or ((238 and 239 and 240 and 245 and 246) or (20 and 21 and 22 and 23) or 150 or 483)

36. indolepyruvate ferredoxin oxidoreductase (IOR)
   CoA + 2 ferredoxin oxidized 24Fe 4S + Indolepyruvate ⇌ CO2 + 2 ferredoxin reduced 24Fe 4S + H + S 2 indol 3 yl acetyl CoA  (cytosol)
   Genes: 269 and 270

37. indolepyruvate ferredoxin oxidoreductase phenylpyvurate (IOR2)
   CoA + 2 ferredoxin oxidized 24Fe 4S + Phenylpyruvate ⇌ CO2 + 2 ferredoxin reduced 24Fe 4S + H + Phenylacetyl CoA  (cytosol)
   Genes: 269 and 270

38. indolepyruvate ferredoxin oxidoreductase hydroxyphenylpyvurate (IOR3)
   3 4 Hydroxyphenyl pyruvate + CoA + 2 ferredoxin oxidized 24Fe 4S ⇌ 4 Hydroxyphenylacetyl CoA + CO2 + 2 ferredoxin reduced 24Fe 4S + H  (cytosol)
   Genes: 269 and 270

39. nitrogenase (NITr), EC 1.18.6.1
   16 ATP + 8 ferredoxin reduced 24Fe 4S + 16 H2O + N2 ⇌ 16 ADP + 8 ferredoxin oxidized 24Fe 4S + 6 H + H2 + 2 Ammonium + 16 Phosphate  (cytosol)
   Genes: 495 or 489 or 490 or 491 or 492 or 493 or 494

40. Oxaloacetate decarboxylase (OXAD2), EC 4.1.1.3
   H + Oxaloacetate → CO2 + Pyruvate  (cytosol)
   Genes: 24

41. pyruvate carboxylase (PC), EC 6.4.1.1
   ATP + Bicarbonate + Pyruvate → ADP + H + Oxaloacetate + Phosphate  (cytosol)
   Genes: 24 and 25